Complex: HAS1-HAS2 hyaluronan biosynthesis complex
Organism: Homo sapiens
Complex Portal accession: CPX-8422
Also called: HAS complex; HAS1-HAS2 UDP-N-acetylglucosamine transferase complex

Glycosyltransferase required for the elongation of hyaluronan, a glycosaminoglycan present in the pericellular and extracellular matrix. HAS enzyme complex catalyze the alternating transfer of UDP-alpha-D-glucuronate(3-) (CHEBI:58052) in beta 1-3 linkage to N-acetylglucosamine and UDP-N-acetyl-alpha-D-glucosamine(2-) (CHEBI:57705) in beta 1-4 linkage to glucuronic acid. The combination of HAS enzymes and the cellular environment have specific effects on Hyaluronan biosynthesis.

Properties: The domain for HAS homo- and heteromeric formation is located close to the N-terminal part of the enzymes but there is at least one other binding domain between the HAS polypeptides that resides outside of the N-terminal region, closer to the C-terminal.

Gene Ontology: UDP-N-acetylglucosamine transferase complex (GO:0043541); Golgi apparatus (GO:0005794); plasma membrane (GO:0005886); hyaluronan synthase activity (GO:0050501); hyaluronan biosynthetic process (GO:0030213)

Components:
- HAS2 (Hyaluronan synthase 2, UniProt Q92819)
- HAS1 (Hyaluronan synthase 1, UniProt Q92839)

EC: 2.4.1.212
Rhea reactions: RHEA:12528, RHEA:20465
Evidence: physical interaction evidence used in manual assertion (ECO:0000353); intact:EBI-16628842
References: PMID 26474840, PMID 25795779